RHEA:14701: NAD(+) + 2 CoA = CoA-disulfide + NADH + H(+)

Left side:
- NAD(+) [NAD(1−)]: CHEBI:57540; formula C21H26N7O14P2, charge -1; SMILES NC(=O)c1ccc[n+]([C@@H]2O[C@H](COP(=O)([O-])OP(=O)([O-])OC[C@H]3O[C@@H](n4cnc5c(N)ncnc54)[C@H](O)[C@@H]3O)[C@@H](O)[C@H]2O)c1
- 2 x CoA [coenzyme A(4−)]: CHEBI:57287; formula C21H32N7O16P3S, charge -4; SMILES CC(C)(COP(=O)([O-])OP(=O)([O-])OC[C@H]1O[C@@H](n2cnc3c(N)ncnc32)[C@H](O)[C@@H]1OP(=O)([O-])[O-])[C@@H](O)C(=O)NCCC(=O)NCCS
Right side:
- CoA-disulfide [CoA-disulfide(8−)]: CHEBI:62209; formula C42H62N14O32P6S2, charge -8; SMILES CC(C)(COP(=O)([O-])OP(=O)([O-])OC[C@H]1O[C@@H](n2cnc3c(N)ncnc32)[C@H](O)[C@@H]1OP(=O)([O-])[O-])[C@@H](O)C(=O)NCCC(=O)NCCSSCCNC(=O)CCNC(=O)[C@H](O)C(C)(C)COP(=O)([O-])OP(=O)([O-])OC[C@H]1O[C@@H](n2cnc3c(N)ncnc32)[C@H](O)[C@@H]1OP(=O)([O-])[O-]
- NADH [NADH(2−)]: CHEBI:57945; formula C21H27N7O14P2, charge -2; SMILES NC(=O)C1=CN([C@@H]2O[C@H](COP(=O)([O-])OP(=O)([O-])OC[C@H]3O[C@@H](n4cnc5c(N)ncnc54)[C@H](O)[C@@H]3O)[C@@H](O)[C@H]2O)C=CC1
- H(+) [hydron]: CHEBI:15378; formula H, charge 1; SMILES [H+]
Reaction SMILES (left to right): NC(=O)C1=CC=C[N+]([C@@H]2O[C@H](COP(=O)([O-])OP(=O)([O-])OC[C@H]3O[C@@H](N4C=NC5=C4N=CN=C5N)[C@H](O)[C@@H]3O)[C@@H](O)[C@H]2O)=C1.CC(C)(COP(=O)([O-])OP(=O)([O-])OC[C@H]1O[C@@H](N2C=NC3=C2N=CN=C3N)[C@H](O)[C@@H]1OP(=O)([O-])[O-])[C@@H](O)C(=O)NCCC(=O)NCCS.CC(C)(COP(=O)([O-])OP(=O)([O-])OC[C@H]1O[C@@H](N2C=NC3=C2N=CN=C3N)[C@H](O)[C@@H]1OP(=O)([O-])[O-])[C@@H](O)C(=O)NCCC(=O)NCCS>>CC(C)(COP(=O)([O-])OP(=O)([O-])OC[C@H]1O[C@@H](N2C=NC3=C2N=CN=C3N)[C@H](O)[C@@H]1OP(=O)([O-])[O-])[C@@H](O)C(=O)NCCC(=O)NCCSSCCNC(=O)CCNC(=O)[C@H](O)C(C)(C)COP(=O)([O-])OP(=O)([O-])OC[C@H]1O[C@@H](N2C=NC3=C2N=CN=C3N)[C@H](O)[C@@H]1OP(=O)([O-])[O-].NC(=O)C1=CN([C@@H]2O[C@H](COP(=O)([O-])OP(=O)([O-])OC[C@H]3O[C@@H](N4C=NC5=C4N=CN=C5N)[C@H](O)[C@@H]3O)[C@@H](O)[C@H]2O)C=CC1.[H+]
Status: approved, chemically balanced.

Enzymes curated in Swiss-Prot (2 proteins, 2 organisms):
- Pyrococcus furiosus (strain ATCC 43587 / DSM 3638 / JCM 8422 / Vc1): nsr, NAD(P)H sulfur oxidoreductase (CoA-dependent) (Q8U1M0; experimental; PMID:15720393)
- Pyrococcus horikoshii (strain ATCC 700860 / DSM 12428 / JCM 9974 / NBRC 100139 / OT-3): PH0572, NAD(P)H coenzyme A polysulfide/persulfide reductase (O58308; experimental; PMID:15720393)

Literature: PMID:10052943, PMID:15720393
